homoserine biosynthetic process (GO:0009090), threonine biosynthetic process (GO:0009088), glycine biosynthetic process (GO:0006545)
Organism: Schizosaccharomyces pombe, Schizosaccharomyces pombe 972h-
Type: Gene Ontology causal activity model
Gene products: SPAC24C9.09, SPAC9E9.06c, SPMITTRNAGLY.01, SPMITTRNATHR.01, gly1, grs1, hem25, hom2, hom3, hom6, met6, thr1, ymc1

Activities:
1. aspartate kinase activity, enabled by hom3 [GO_REF:0000024, GO_REF:0000033]
   L-aspartate(1-) (located in cytosol) => 4-phosphonato-L-aspartic acid(2-) (located in cytosol) [GO_REF:0000024, GO_REF:0000033]
   occurs in: cytosol [GO_REF:0000033, PMID 16823372]
   part of: L-homoserine biosynthetic process [GO_REF:0000033]
2. aspartate-semialdehyde dehydrogenase (NADP+) activity, enabled by hom2 [GO_REF:0000024, GO_REF:0000033]
   4-phosphonato-L-aspartic acid(2-) (located in cytosol) => L-aspartate 4-semialdehyde (located in cytosol)
   occurs in: cytosol [PMID 16823372]
   part of: L-homoserine biosynthetic process [GO_REF:0000024]
3. homoserine dehydrogenase activity, enabled by hom6 [GO_REF:0000033]
   L-aspartate 4-semialdehyde (located in cytosol) => L-homoserine (located in cytosol) [GO_REF:0000033]
   occurs in: cytosol [GO_REF:0000111]
   part of: L-homoserine biosynthetic process [GO_REF:0000033]
4. homoserine kinase activity, enabled by thr1 [GO_REF:0000024]
   L-homoserine (located in cytosol) => O-phospho-L-homoserine (located in cytosol) [GO_REF:0000033, PMID 16216079]
   occurs in: cytosol [GO_REF:0000111]
   part of: L-threonine biosynthetic process [GO_REF:0000024]
5. threonine synthase activity, enabled by SPAC9E9.06c [GO_REF:0000033]
   O-phospho-L-homoserine (located in cytosol) => L-threonine (located in cytosol) [GO_REF:0000033]
   occurs in: cytosol [PMID 16823372]
   part of: L-threonine biosynthetic process [GO_REF:0000033]
6. threonine-tRNA ligase activity, enabled by SPAC24C9.09 [GO_REF:0000033]
   input: L-threonine (located in mitochondrial matrix) [GO_REF:0000033]; SPMITTRNATHR.01
   occurs in: mitochondrial matrix [GO_REF:0000111]
   part of: tRNA aminoacylation for protein translation [GO_REF:0000033]
7. L-allo-threonine aldolase activity, enabled by gly1 [GO_REF:0000033]
   L-threonine (located in cytosol) => glycine zwitterion (located in cytosol)
   occurs in: cytosol [GO_REF:0000033, PMID 16823372]
   part of: glycine biosynthetic process [GO_REF:0000033]
8. glycine-tRNA ligase activity, enabled by grs1 [GO_REF:0000033, PMID 10874035]
   glycine zwitterion (located in mitochondrial matrix) + SPMITTRNAGLY.01 => Gly-tRNA(Gly) [GO_REF:0000033, PMID 10874035]
   occurs in: mitochondrial matrix [GO_REF:0000111]
   part of: tRNA aminoacylation for mitochondrial protein translation [GO_REF:0000111]
9. glycine transmembrane transporter activity, enabled by hem25 [GO_REF:0000033]
   glycine zwitterion (located in cytosol) => glycine zwitterion (located in mitochondrial matrix) [GO_REF:0000033]
   occurs in: mitochondrial inner membrane [GO_REF:0000024]
   part of: glycine import into mitochondrion [GO_REF:0000033]
10. glycine transmembrane transporter activity, enabled by ymc1 [GO_REF:0000033]
   glycine zwitterion (located in cytosol) => glycine zwitterion (located in mitochondrial matrix) [GO_REF:0000033]
   occurs in: mitochondrial inner membrane [GO_REF:0000024]
   part of: glycine import into mitochondrion [GO_REF:0000024]
11. L-threonine transmembrane transporter activity, enabled by protein
   L-threonine (located in cytosol) => L-threonine (located in mitochondrial matrix)
   occurs in: mitochondrial membrane
   part of: import into the mitochondrion
12. homoserine O-acetyltransferase activity, enabled by met6 [GO_REF:0000033, PMID 16216079]
   L-homoserine (located in cytosol) + acetyl-CoA (located in cytosol) => O-acetyl-L-homoserine (located in cytosol) [GO_REF:0000033, PMID 16216079]
   occurs in: cytosol [PMID 16823372]
   part of: 'de novo' L-methionine biosynthetic process [GO_REF:0000033, PMID 16216079, PMID 17622533, PMID 9829945]